# arginine:pyruvate transaminase
KEGG ortholog K12252
Symbol: aruH
EC: 2.6.1.84

Reactions catalysed
- L-Arginine + Pyruvate <=> 5-Guanidino-2-oxopentanoate + L-Alanine (R08197)

Pathways
- Arginine and proline metabolism (map00330)
- Metabolic pathways (map01100)

Functional classification
- KEGG Orthology (KO) > Brite Hierarchies > Protein families: metabolism > Amino acid related enzymes
- Enzymes > 2. Transferases > 2.6  Transferring nitrogenous groups > 2.6.1  Transaminases > 2.6.1.84  arginine---pyruvate transaminase
- Amino acid related enzymes > Aminotransferase (transaminase) > Class I

Genes in model organisms
- Pseudomonas aeruginosa PAO1: aruH

Cross-references
- COG: COG0436

References
- Yang Z and Lu CD. Functional genomics enables identification of genes of the arginine transaminase pathway in Pseudomonas aeruginosa. J Bacteriol 189:3945-53 (2007) doi:10.1128/JB.00261-07
